Relations of Homo sapiens SLC66A3 in Comparative Toxicogenomics Database, through Pathway Commons
Gene-to-gene relations here were derived automatically, often by joining two papers through a shared chemical. They need not mean that one gene acts on the other.

SLC66A3 has its expression controlled by INS [PMID 28628672]; NOG [PMID 27188386]; TP53 [PMID 19946333].
SLC66A3 is affected by 17beta-estradiol [PMID 22574217]; 2,3,7,8-tetrachlorodibenzodioxine [PMID 20106945, 20159946, 21632981]; 3-isobutyl-1-methyl-7H-xanthine [PMID 28628672]; 4,4'-sulfonyldiphenol [PMID 28628672, 31601247]; N(alpha)-methyl-L-tryptophan [PMID 31054353]; Resveratrol [PMID 23557933]; Zinc deficiency [PMID 22171008]; aflatoxin B1 [PMID 20106945]; all-trans-retinoic acid [PMID 20488242, 21934132]; aristolochic acid A [PMID 33212167]; atrazine [PMID 22378314]; benzo[a]pyrene [PMID 20106945, 21632981, 22228805, 22610609, 25908611, 27195522 and 1 more]; bisphenol A [PMID 31601247]; cadmium atom [PMID 35301059]; cisplatin [PMID 27594783]; copper(II) sulfate [PMID 19549813]; cyclosporin A [PMID 20106945, 25562108]; dexamethasone [PMID 28628672]; dicrotophos [PMID 28302478]; dorsomorphin [PMID 27188386]; entinostat [PMID 27188386]; fulvestrant [PMID 31601247]; indometacin [PMID 28628672]; methylarsonous acid [PMID 23487506]; methylmercury chloride [PMID 23179753, 27188386].
SLC66A3 is affected by nickel sulfate [PMID 22714537]; quercetin [PMID 21632981]; silicon dioxide [PMID 25895662]; sodium arsenite [PMID 22714537]; sunitinib [PMID 31533062]; temozolomide [PMID 31758290]; triclosan [PMID 30510588]; valproic acid [PMID 23179753, 25979313, 26272509, 27188386, 28001369, 29154799].